Benzodiazepines
organism not stated, Comparative Toxicogenomics Database, MeSH D001569

Interactions in context:
- Benzodiazepines binds to and affects the activity of TSPO protein (PMID 7862733)
